A human gene variant entry

[Variations]
  mutations; OmimVar: 612931

[Networks]
  Glycogen metabolism (nt06017)

[Diseases]
  Glycogen storage disease type X (H01951)

Name of this variant: PGAM2 deficiency
KEGG variant 5224v1, Homo sapiens
Type: Loss of function
Gene: PGAM2  phosphoglycerate mutase 2

[References]
  Tsujino S et al. The molecular genetic basis of muscle phosphoglycerate mutase (PGAM) deficiency. Am J Hum Genet 52:472-7 (1993) PMID:8447317
